Pentose phosphate pathway in Alteromonas mediterranea (strain DSM 17117 / CIP 110805 / LMG 28347 / Deep ecotype)

Class: Carbohydrate degradation

Sub-pathway: D-glyceraldehyde 3-phosphate and beta-D-fructose 6-phosphate from D-ribose 5-phosphate and D-xylulose 5-phosphate (non-oxidative stage)
Step 2 of 3: Transaldolase, gene tal (MADE_1015450), UniProt B4RX40, EC 2.2.1.2
  D-sedoheptulose 7-phosphate + D-glyceraldehyde 3-phosphate = D-erythrose 4-phosphate + beta-D-fructose 6-phosphate [RHEA:17053]
  Location: Cytoplasm
  Evidence for the pathway: by sequence model
